A compound

Properties
- Formula: C20H32
- Exact mass: 272.2504
- Mol weight: 272.47

Reactions
- ent-Copalyl diphosphate <=> this compound + Diphosphate (R09120, EC 4.2.3.29)
- this compound + [Reduced NADPH---hemoprotein reductase] + Oxygen <=> ent-Sandaracopimaradien-3beta-ol + [Oxidized NADPH---hemoprotein reductase] + H2O (R11656, EC 1.14.14.70, 1.14.13.191)

Pathways
- Diterpenoid biosynthesis (map00904)
- Biosynthesis of secondary metabolites (map01110)

Classification
- Lipids > PR  Prenol lipids > PR01 Isoprenoids > PR0104 C20 isoprenoids (diterpenes) > PR010408 Pimarane diterpenoids
- Phytochemical compounds > Terpenoids > Diterpenoids (C20) > Pimaranes

Name of this compound: (+)-Sandaracopimaradiene
KEGG compound C11877
Also called: ent-Sandaracopimara-8(14),15-diene; ent-Sandaracopimaradiene; ent-13alpha-Pimara-8(14),15-diene

Cross-references
- CAS: 21738-16-9
- PubChem: 14039
- ChEBI: 50061
- LIPIDMAPS: LMPR0104080001
- KNApSAcK: C00000883
- J-GLOBAL: J16.237J
